Pathway: L-isoleucine biosynthesis
Organism: Streptococcus suis (strain 05ZYH33)

Class: Amino-acid biosynthesis

Sub-pathway: L-isoleucine from 2-oxobutanoate
Step 2 of 4: Ketol-acid reductoisomerase (NADP(+)), gene ilvC (SSU05_1886), UniProt A4VXL3, EC 1.1.1.86
  (2R)-2,3-dihydroxy-3-methylbutanoate + NADP(+) = (2S)-2-acetolactate + NADPH + H(+) [RHEA:22068]
  (2R,3R)-2,3-dihydroxy-3-methylpentanoate + NADP(+) = (S)-2-ethyl-2-hydroxy-3-oxobutanoate + NADPH + H(+) [RHEA:13493]
  Cofactors: Mg(2+)
  Evidence for the pathway: by sequence model
Step 3 of 4: Dihydroxy-acid dehydratase, gene ilvD (SSU05_1892), UniProt A4VXL9, EC 4.2.1.9
  (2R)-2,3-dihydroxy-3-methylbutanoate => 3-methyl-2-oxobutanoate + H2O [RHEA:24809]
  (2R,3R)-2,3-dihydroxy-3-methylpentanoate => (S)-3-methyl-2-oxopentanoate + H2O [RHEA:27694]
  Cofactors: [2Fe-2S] cluster, Mg(2+)
  Evidence for the pathway: by sequence model
